Biotin metabolism in Acinetobacter baumannii AYE
Subsystem of iCN718, a genome-scale metabolic model of Acinetobacter baumannii AYE. It holds 6 reactions and 5 genes.

reaction | equation | compartment | EC | gene rule | PMID
8-amino-7-oxononanoate synthase | L-Alanine + H+ + Pimeloyl-CoA <-> 8-Amino-7-oxononanoate + CO2 + Coenzyme A | cytosol | 2.3.1.47 | ABAYE_RS14970 | -
Adenosylmethionine-8-amino-7-oxononanoate transaminase | 8-Amino-7-oxononanoate + S-Adenosyl-L-methionine <-> S-Adenosyl-4-methylthio-2-oxobutanoate + 7,8-Diaminononanoate | cytosol | 2.6.1.62 | ABAYE_RS14975 | -
Dethiobiotin synthase | ATP C10H12N5O13P3 + CO2 + 7,8-Diaminononanoate -> ADP C10H12N5O10P2 + Dethiobiotin + 3 H+ + Phosphate | cytosol | 6.3.3.3 | ABAYE_RS14960 | -
Biotin synthase | Dethiobiotin + 2 Sulfur -> Biotin + Hydrogen sulfide | cytosol | 2.8.1.6 | ABAYE_RS10850 | -
Biotin acetyl CoA carboxylase ligase | ATP C10H12N5O13P3 + Biotin + H+ -> Biotinyl 5 AMP C20H27N7O9PS + Diphosphate | cytosol | 6.3.4.10, 6.2.1.11, 6.3.4.15, 6.3.4.11, 6.3.4.9 | ABAYE_RS15030 | -
BACCL2 | Apo carboxylase + Biotinyl 5 AMP C20H27N7O9PS + Holo carboxylase -> AMP C10H12N5O7P | cytosol | - | ABAYE_RS15030 | -